Reaction: octadecanoyl-CoA + 1-octadecanoyl-sn-glycero-3-phosphate = CoA + 1,2-dioctadecanoyl-sn-glycero-3-phosphate
Mass and charge balanced.
Compounds:
- octadecanoyl-CoA (MNXM1104352; chebi:57394), C39H66N7O17P3S, charge -4, SMILES CCCCCCCCCCCCCCCCCC(=O)SCCNC(=O)CCNC(=O)[C@H](O)C(C)(C)COP(=O)([O-])OP(=O)([O-])OC[C@H]1O[C@@H](N2C=NC3=C2N=CN=C3N)[C@H](O)[C@@H]1OP(=O)([O-])[O-]
- 1-octadecanoyl-sn-glycero-3-phosphate (MNXM734212; chebi:74565), C21H41O7P, charge -2, SMILES CCCCCCCCCCCCCCCCCC(=O)OC[C@@H](O)COP(=O)([O-])[O-]
- CoA (MNXM727276; chebi:57287), C21H32N7O16P3S, charge -4, SMILES CC(C)(COP(=O)([O-])OP(=O)([O-])OC[C@H]1O[C@@H](N2C=NC3=C2N=CN=C3N)[C@H](O)[C@@H]1OP(=O)([O-])[O-])[C@@H](O)C(=O)NCCC(=O)NCCS
- 1,2-dioctadecanoyl-sn-glycero-3-phosphate (MNXM737490; chebi:82921), C39H75O8P, charge -2, SMILES CCCCCCCCCCCCCCCCCC(=O)OC[C@H](COP(=O)([O-])[O-])OC(=O)CCCCCCCCCCCCCCCCC

The same reaction in each source database:
- ModelSEED: strcoa + 1-octadecanoyl-sn-glycerol 3-phosphate = CoA + distearoyl phosphatidate

Names: 1-acylglycerolphosphate acyltransferase; 1-acyl-sn-glycero-3-phosphate acyltransferase; 1-acyl-sn-glycerol 3-phosphate acyltransferase; 1-acylglycero-3-phosphate acyltransferase; 1-acylglycerol-3-phosphate O-acyltransferase; 1-acylglycerophosphate acyltransferase; RXN-1623.c.metaexp.CPD0-1423_CPD0-2113_STEAROYL-COA; acyl-CoA:1-acyl-sn-glycerol-3-phosphate 2-O-acyltransferase; lysophosphatidic acid-acyltransferase; RXN-1623.e.metaexp.CPD0-1423_CPD0-2113_STEAROYL-COA; RXN-1623.p.metaexp.CPD0-1423_CPD0-2113_STEAROYL-COA; RXN-1623.r.metaexp.CPD0-1423_CPD0-2113_STEAROYL-COA; RXN-1623.v.metaexp.CPD0-1423_CPD0-2113_STEAROYL-COA
EC numbers: 2.3.1.51 (1-acylglycerol-3-phosphate O-acyltransferase)
Source identifiers: ModelSEED rxn37219, ModelSEED rxn37222, ModelSEED rxn37225, ModelSEED rxn37228, ModelSEED rxn37231
MetaNetX MNXR182238
